MNXR195020: reaction in the MetaNetX namespace

Reaction: L-aspartyl-L-lysine (MNXM1107236) = L-Aspartyl-D-lysine (MNXM1137344)
Not balanced or not checked.
EC numbers: 5.1.1

The same reaction in each source database:
- SABIO-RK 15599: L-Aspartyl-L-lysine = L-Aspartyl-D-lysine
